Curated chemical-gene interactions, Comparative Toxicogenomics Database
Organism: Chrysemys picta

Interactions in context:
- the compound binds to and results in increased activity of ESR1 protein (PMID 33049310)

Compound: Rosiglitazone (MeSH D000077154)
